Curated chemical-gene interactions, Comparative Toxicogenomics Database
Organism: Homo sapiens

The compound results in increased expression of protein:
- BAK1, BAX, BBC3, BCL2L11 (PMID 23820845)

The compound results in increased expression of mRNA:
- BAX, BBC3, BCL2L11, BID (PMID 23820845)

The compound results in decreased expression of mRNA:
- BCL2, BCL2L1 (PMID 23820845)

The compound results in decreased activity of protein:
- SLC6A2, SLC6A3 (PMID 30776375)

The compound results in increased expression of protein modified form:
- BID (PMID 23820845)

The compound binds to protein:
- SLC18A2 (PMID 7912402)

Interactions in context:
- [N-Methyl-3,4-methylenedioxyamphetamine co-treated with Methamphetamine co-treated with 4-methylthioamphetamine co-treated with the compound] results in increased expression of BAK1 protein (PMID 23820845)
- [N-Methyl-3,4-methylenedioxyamphetamine co-treated with Methamphetamine co-treated with 4-methylthioamphetamine co-treated with the compound] results in increased expression of BAX mRNA (PMID 23820845)
- [N-Methyl-3,4-methylenedioxyamphetamine co-treated with Methamphetamine co-treated with 4-methylthioamphetamine co-treated with the compound] results in increased expression of BAX protein (PMID 23820845)
- [N-Methyl-3,4-methylenedioxyamphetamine co-treated with Methamphetamine co-treated with 4-methylthioamphetamine co-treated with the compound] results in increased expression of BBC3 mRNA (PMID 23820845)
- [N-Methyl-3,4-methylenedioxyamphetamine co-treated with Methamphetamine co-treated with 4-methylthioamphetamine co-treated with the compound] results in increased expression of BBC3 protein (PMID 23820845)
- [N-Methyl-3,4-methylenedioxyamphetamine co-treated with Methamphetamine co-treated with 4-methylthioamphetamine co-treated with the compound] results in decreased expression of BCL2 mRNA (PMID 23820845)
- [N-Methyl-3,4-methylenedioxyamphetamine co-treated with Methamphetamine co-treated with 4-methylthioamphetamine co-treated with the compound] results in decreased expression of BCL2L1 mRNA (PMID 23820845)
- [N-Methyl-3,4-methylenedioxyamphetamine co-treated with Methamphetamine co-treated with 4-methylthioamphetamine co-treated with the compound] results in increased expression of BCL2L11 mRNA (PMID 23820845)
- [N-Methyl-3,4-methylenedioxyamphetamine co-treated with Methamphetamine co-treated with 4-methylthioamphetamine co-treated with the compound] results in increased expression of BCL2L11 protein (PMID 23820845)
- BDNF gene polymorphism affects the susceptibility to the compound (PMID 16823800)
- [N-Methyl-3,4-methylenedioxyamphetamine co-treated with Methamphetamine co-treated with 4-methylthioamphetamine co-treated with the compound] results in increased expression of BID mRNA (PMID 23820845)
- [N-Methyl-3,4-methylenedioxyamphetamine co-treated with Methamphetamine co-treated with 4-methylthioamphetamine co-treated with the compound] results in increased expression of BID protein modified form (PMID 23820845)
- COMT gene SNP affects the susceptibility to the compound (PMID 12716966)
- DISC1 protein modified form results in increased susceptibility to the compound (PMID 26754951)
- GDNF protein affects the susceptibility to the compound (PMID 12213621)
- SLC6A2 gene SNP affects the susceptibility to the compound (PMID 17239355)
- the compound inhibits the reaction [SLC6A3 protein results in increased uptake of Dopamine] (PMID 30776375)
- SLC6A4 gene polymorphism affects the susceptibility to the compound (PMID 16966188)

Effects on cell and tissue processes:
- the compound results in increased activation of cysteine-type endopeptidase activity involved in apoptotic process, in Hep G2 Cells (PMID 23820845)
- [N-Methyl-3,4-methylenedioxyamphetamine co-treated with Methamphetamine co-treated with 4-methylthioamphetamine co-treated with the compound] results in increased activation of cysteine-type endopeptidase activity involved in apoptotic process, in Hep G2 Cells (PMID 23820845)
- the compound affects ATP metabolic process, in Hep G2 Cells (PMID 23820845)
- [N-Methyl-3,4-methylenedioxyamphetamine co-treated with Methamphetamine co-treated with 4-methylthioamphetamine co-treated with the compound] affects ATP metabolic process, in Hep G2 Cells (PMID 23820845)
- the compound results in increased cellular response to amphetamine, in Hep G2 Cells (PMID 23820845)
- [N-Methyl-3,4-methylenedioxyamphetamine co-treated with Methamphetamine co-treated with 4-methylthioamphetamine co-treated with the compound] results in increased cellular response to amphetamine, in Hep G2 Cells (PMID 23820845)
- the compound results in increased dopamine secretion, in Brain, Synaptosomes (PMID 24841869)
- the compound results in increased norepinephrine secretion, in Brain, Synaptosomes (PMID 24841869)
- the compound affects positive regulation of apoptotic process, in Hep G2 Cells (PMID 23820845)
- [N-Methyl-3,4-methylenedioxyamphetamine co-treated with Methamphetamine co-treated with 4-methylthioamphetamine co-treated with the compound] affects positive regulation of apoptotic process, in Hep G2 Cells (PMID 23820845)
- the compound affects positive regulation of necrotic cell death, in Hep G2 Cells (PMID 23820845)
- [N-Methyl-3,4-methylenedioxyamphetamine co-treated with Methamphetamine co-treated with 4-methylthioamphetamine co-treated with the compound] affects positive regulation of necrotic cell death, in Hep G2 Cells (PMID 23820845)
- the compound results in increased regulation of heart rate, in Cardiovascular System (PMID 9164591)

Compound: Dextroamphetamine (MeSH D003913)
